Thiabendazole
Xenopus laevis, Comparative Toxicogenomics Database, MeSH D013827

Thiabendazole affects the localization of protein:
- GNAT1 (PMID 16249472)

Thiabendazole results in increased expression of mRNA:
- IL1B (PMID 20886500)
